C1c-C2c:*-*:C1a+C4a+C6a-C1a+C4a+C2c; C6a-C2c:O6a+*-*+C2b:C1c+O6a-C2c+O1a
KEGG reaction class RC02470 (atom-type changes at the reaction centre, the different atoms and the matched atoms)

Substrate-product pairs
(S)-Methylmalonate semialdehyde / cis,cis-2,4-Dihydroxy-5-methyl-6-oxo-2,4-hexadienoate

Reactions
cis,cis-2,4-Dihydroxy-5-methyl-6-oxo-2,4-hexadienoate + H2O <=> (S)-Methylmalonate semialdehyde + Pyruvate (R09238)

Pathways
Nitrotoluene degradation (rn00633)
Microbial metabolism in diverse environments (rn01120)
